FASN, fatty acid synthase (Homo sapiens)
========================================

Lipid-related gene in the LIPID MAPS Proteome Database (LMP002507). Gene ID 2194. UniProt P49327.

Synonyms: FAS; OA-519; SDR27X1
Map Location: 17q25
EC Number: 2.3.1.85
Summary: The enzyme encoded by this gene is a multifunctional protein. Its main function is to catalyze the synthesis of palmitate from acetyl-CoA and malonyl-CoA, in the presence of NADPH, into long-chain saturated fatty acids. In some cancer cell lines, this protein has been found to be fused with estrogen receptor-alpha (ER-alpha), in which the N-terminus of FAS is fused in-frame with the C-terminus of ER-alpha. [provided by RefSeq, Jul 2008]
Catalytic Activity: (3R)-3-hydroxyacyl-[acyl-carrier-protein] + NADP(+) = 3-oxoacyl-[acyl-carrier-protein] + NADPH.
Catalytic Activity: A (3R)-3-hydroxyacyl-[acyl-carrier protein] = a trans-2-enoyl-[acyl-carrier protein] + H(2)O.
Catalytic Activity: Acetyl-CoA + [acyl-carrier-protein] = CoA + acetyl-[acyl-carrier-protein].
Catalytic Activity: Acetyl-CoA + n malonyl-CoA + 2n NADPH = a long-chain fatty acid + (n+1) CoA + n CO(2) + 2n NADP(+).
Catalytic Activity: Acyl-[acyl-carrier-protein] + malonyl-[acyl- carrier-protein] = 3-oxoacyl-[acyl-carrier-protein] + CO(2) + [acyl-carrier-protein].
Catalytic Activity: An acyl-[acyl-carrier protein] + NADP(+) = a trans-2,3-dehydroacyl-[acyl-carrier protein] + NADPH.
Catalytic Activity: Malonyl-CoA + an [acyl-carrier-protein] = CoA + a malonyl-[acyl-carrier-protein].
Catalytic Activity: Oleoyl-[acyl-carrier-protein] + H(2)O = [acyl- carrier-protein] + oleate.
Function: Fatty acid synthetase catalyzes the formation of long- chain fatty acids from acetyl-CoA, malonyl-CoA and NADPH. This multifunctional protein has 7 catalytic activities and an acyl carrier protein.
Similarity: Contains 1 acyl carrier domain. {ECO
Subcellular Location: Cytoplasm . Melanosome . Note=Identified by mass spectrometry in melanosome fractions from stage I to stage IV.
Subunit: Homodimer which is arranged in a head to tail fashion. {ECO
Tissue Specificity: Ubiquitous. Prominent expression in brain, lung, and liver. {ECO
KEGG pathways: AMPK signaling pathway
GO function: 3-hydroxyoctanoyl-[acyl-carrier-protein] dehydratase activity (IEA); 3-hydroxypalmitoyl-[acyl-carrier-protein] dehydratase activity (IEA); 3-oxoacyl-[acyl-carrier-protein] reductase (NADPH) activity (IEA); 3-oxoacyl-[acyl-carrier-protein] synthase activity (IEA); [acyl-carrier-protein] S-acetyltransferase activity (IEA); [acyl-carrier-protein] S-malonyltransferase activity (IEA); drug binding (IEA); enoyl-[acyl-carrier-protein] reductase (NADPH, A-specific) activity (IEA); enoyl-[acyl-carrier-protein] reductase (NADPH, B-specific) activity (IEA); fatty acid synthase activity (TAS); myristoyl-[acyl-carrier-protein] hydrolase activity (IEA); NADPH binding (IEA); oleoyl-[acyl-carrier-protein] hydrolase activity (IEA); palmitoyl-[acyl-carrier-protein] hydrolase activity (IEA); poly(A) RNA binding (IDA); zinc ion binding (IEA)
GO process: acetyl-CoA metabolic process (IEA); cellular lipid metabolic process (TAS); cellular response to interleukin-4 (IEA); energy reserve metabolic process (TAS); fatty acid biosynthetic process (IEA); fatty acid metabolic process (TAS); long-chain fatty-acyl-CoA biosynthetic process (TAS); osteoblast differentiation (IDA); pantothenate metabolic process (TAS); positive regulation of cellular metabolic process (TAS); small molecule metabolic process (TAS); triglyceride biosynthetic process (TAS); vitamin metabolic process (TAS); water-soluble vitamin metabolic process (TAS)
GO component: cytoplasm (IDA); cytosol (TAS); extracellular vesicular exosome (IDA); glycogen granule (IEA); Golgi apparatus (IDA); membrane (IDA); mitochondrion (IEA); plasma membrane (IDA)
Domains: Acyl carrier protein-like; Acyl transferase; Acyl transferase domain; Acyl transferase/acyl hydrolase/lysophospholipase; Alcohol dehydrogenase, C-terminal; Alpha/Beta hydrolase fold; Beta-ketoacyl synthase, C-terminal; Beta-ketoacyl synthase, N-terminal; Beta-ketoacyl synthase, active site; Fatty acid synthase, domain 2; GroES (chaperonin 10)-like; Malonyl-CoA ACP transacylase, ACP-binding; Methyltransferase type 12; NAD(P)-binding domain; Phosphopantetheine attachment site; Polyketide synthase, enoylreductase domain; S-adenosyl-L-methionine-dependent methyltransferase; Short-chain dehydrogenase/reductase SDR; Thioesterase; Thiolase-like; Thiolase-like, subgroup